Type: synthetic organic

Targets:
Bruton tyrosine kinase [BTK] (inhibitor, inhibition; pIC50 7.0; human)
cereblon [CRBN] (binding; pIC50 7.0; human)

Ligand: PTD10